One subsystem of Parageobacillus thermoglucosidasius NCIMB 11955 genome-scale model (BioModels BIOMD0000001084), a genome-scale metabolic model of Parageobacillus thermoglucosidasius: 27 reactions and 22 genes.

- H2O + 3-beta-D-Galactosyl-sn-glycerol <=> Glycerol + D-Galactose in the cytosol. Galactosylglycerol galactohydrolase (EC 3.2.1.22), encoded by RTMO02513. KEGG R01104; MetaNetX MNXR100115.
- D-Galactose + ATP <=> Alpha-D-Galactose 1-phosphate + ADP in the cytosol. ATP:alpha-D-galactose 1-phosphotransferase (EC 2.7.1.6), encoded by RTMO02517. Rhea 13553; KEGG R01092; MetaNetX MNXR99985.
- Alpha-D-Galactose 1-phosphate + UTP => Pyrophosphate + UDP-D-galactose + H+ in the cytosol. UTP:alpha-D-galactose-1-phosphate uridylyltransferase (EC 2.7.7.10), encoded by RTMO02519. Rhea 14209; KEGG R00502; MetaNetX MNXR100014.
- UDP-glucose <=> UDP-D-galactose in the cytosol. UDP-glucose 4-epimerase (EC 5.1.3.2), encoded by RTMO02552 or RTMO02518. Rhea 22168; KEGG R00291; MetaNetX MNXR143428.
- UDP-glucose + Alpha-D-Galactose 1-phosphate <=> UDP-D-galactose + D-Glucose in the cytosol. UDP-glucose:alpha-D-galactose-1-phosphate uridylyltransferase (EC 2.7.7.12), encoded by RTMO12345. Rhea 13989; KEGG R00955; MetaNetX MNXR143436.
- UTP + D-Glucose => Pyrophosphate + UDP-glucose + H+ in the cytosol. UTP:alpha-D-glucose-1-phosphate uridylyltransferase (EC 2.7.7.9, 2.7.7.64), encoded by RTMO02542 or RTMO02543 or RTMO00242 or RTMO02540 or RTMO02020. Rhea 19889; KEGG R00289; MetaNetX MNXR143121.
- D-Glucose <=> Glucose 6-phosphate in the cytosol. alpha-D-glucose 1,6-phosphomutase (EC 5.4.2.2, 5.4.2.8, 5.4.2.5), encoded by RTMO05282 or RTMO02036. KEGG R08639; MetaNetX MNXR102548.
- Raffinose + UDP-D-galactose => Stachyose + UDP in the cytosol. Stachyose hydrolysis (EC 3.2.1.22), encoded by RTMO02513. KEGG R06152, R03634.
- Stachyose + H2O => manninotriose + D-Fructose in the cytosol. Stachyose fructohydrolase (EC 3.2.1.26), encoded by RTMO02808. KEGG R06101, R03635.
- D-Fructose + ATP => D-Fructose 6-phosphate + ADP in the cytosol. ATP:D-fructose 6-phosphotransferase (EC 2.7.1.1, 2.7.1.4), encoded by RTMO02454. KEGG R00867; MetaNetX MNXR100614.
- CTP + H+ + D-Fructose 6-phosphate => D-Fructose + CDP in the cytosol. CTP:D-fructose-6-phosphate 1-phosphotransferase (EC 2.7.1.11), encoded by RTMO05024. KEGG R00767; MetaNetX MNXR106674. Closed in the default model.
- UTP + D-Fructose 6-phosphate => UDP + D-Fructose in the cytosol. UTP:D-fructose-6-phosphate 1-phosphotransferase (EC 2.7.1.11), encoded by RTMO05024. KEGG R00769; MetaNetX MNXR106676. Closed in the default model.
- ITP + D-Fructose 6-phosphate => D-Fructose + IDP in the cytosol. ITP:D-fructose-6-phosphate 1-phosphotransferase (EC 2.7.1.11), encoded by RTMO05024. KEGG R00770; MetaNetX MNXR106677. Closed in the default model.
- ATP + D-Fructose 6-phosphate => D-Fructose + ADP in the cytosol. ATP:D-fructose-6-phosphate 1-phosphotransferase (EC 2.7.1.11), encoded by RTMO05024. KEGG R04779; MetaNetX MNXR102513.
- melibiose + D-Fructose => Raffinose + H2O in the cytosol. Raffinose fructohydrolase (EC 3.2.1.26), encoded by RTMO02808. KEGG R06100, R02410.
- manninotriose + H2O => melibiose + D-Galactose in the cytosol. Manninotriose hydrolysis (EC 3.2.1.22), encoded by RTMO02513. KEGG R05549, R06096.
- alpha-D-Galactosyl-(1->3)-1D-myo-inositol + H2O <=> D-Galactose + myo-Inositol in the cytosol. 3-O-alpha-D-Galactosyl-1D-myo-inositol galactohydrolase (EC 3.2.1.22), encoded by RTMO02513. KEGG R06093, R01194.
- Melibiitol + H2O <=> D-Galactose + D-Sorbitol in the cytosol. Melibiitol galactohydrolase (EC 3.2.1.22), encoded by RTMO02513. KEGG R02926; MetaNetX MNXR101463.
- melibiose + H2O => D-Galactose + D-Glucose in the cytosol. melibiose galactohydrolase (EC 3.2.1.22), encoded by RTMO02513. KEGG R01101, R06091.
- H2O + Epimelibiose => D-Galactose + D-Mannose in the cytosol. Epimelibiose galactohydrolase (EC 3.2.1.22), encoded by RTMO02513. KEGG R01329, R06142.
- H2O + Isomaltose => 2 D-Glucose in the cytosol. Isomaltose 6-alpha-D-glucanohydrolase (EC 3.2.1.10), encoded by RTMO05280 or RTMO00934. KEGG R01718, R06080.
- Sedoheptulose + ATP => D-Sedoheptulose + ADP in the cytosol. ATP:Sedoheptulose 7-phosphate 1-phosphotransferase (EC 2.7.1.11, 2.7.1.-), encoded by RTMO05024. Rhea 31443; KEGG R01843; MetaNetX MNXR102510.
- H2O + N-Acetyl-D-glucosamine <=> D-Glucosamine (gam6p_c) + Acetate in the cytosol. N-Acetyl-D-glucosamine-6-phosphate amidohydrolase (EC 3.5.1.25), encoded by RTMO01051. Rhea 22936; KEGG R02059; MetaNetX MNXR95528.
- Sucrose 6-phosphate + H2O + H+ => D-Fructose + Glucose 6-phosphate in the cytosol. Sucrose 6-phosphate fructohydrolase (EC 3.2.1.26), encoded by RTMO02808. KEGG R03921; MetaNetX MNXR99590.
- H2O + Sucrose => D-Fructose + D-Glucose in the cytosol. sucrose glucohydrolase (EC 3.2.1.20, 3.2.1.10, 3.2.1.48), encoded by RTMO04728. KEGG R00801, R06087.
- D-Tagatose 1,6-bisphosphate <=> Glyceraldehyde 3-phosphate + Glyceronephosphate in the cytosol. Tagatose-bisphosphate aldolase (EC 4.1.2.40), encoded by RTMO06040. Rhea 22949, 22950; KEGG R01069; MetaNetX MNXR104798.
- UTP + beta-L-Arabinose 1-phosphate => Pyrophosphate + UDP-L-arabinose in the cytosol. UDP-sugar pyrophosphorylase (EC 2.7.7.64), encoded by RTMO06067. KEGG R08845.

Genes: RTMO02542, RTMO02543, RTMO00242, RTMO02540, RTMO02020, RTMO02552, RTMO02518, RTMO02519, RTMO05024, RTMO02454, RTMO12345, RTMO02517, RTMO02513, RTMO05280, RTMO00934, RTMO01051, RTMO02808, RTMO04728, RTMO05282, RTMO02036, RTMO06040, RTMO06067

Subsystem: 00052 - Galactose metabolism